Pathway figure: Notch signaling in cell-cell communication between endothelial cells (ECs) and vascular smooth muscle cells (VSMCs)
Paper: Notch Signaling in Endothelial Cells: Is It the Therapeutic Target for Vascular Neointimal Hyperplasia?. Ding-Yuan Tian, et al. Int J Mol Sci. 2017 Aug;18(8):1615. PMC5578007, F3

Caption: Notch signaling in cell-cell communication between endothelial cells (ECs) and vascular smooth muscle cells (VSMCs). In the process of direct cell-cell interaction between ECs and VSMCs, EC membrane ligand Jagged-1 is recognized by Notch-2, -3 in VSMCs; reciprocally, VSMCs Jagged-1 binds with EC Notch-1 receptor and activates the Notch downstream pathway in ECs (also see A). In addition, activation of Notch signaling induces nitric oxide (NO), platelet-derived growth factor (PDGF), vascular endothelial growth factor (VEGF) and other factors’ production from ECs via autocrine and paracrine process; these factors can regulate EC and VSMC proliferation, migration, differentiation and play different roles in neointimal hyperplasia (see B).
